Development of a stable semi-continuous lipid production system of an oleaginous Chlamydomonas sp. mutant using multi-omics profiling
Development of a stable semi-continuous lipid production system of an oleaginous Chlamydomonas sp. mutant using multi-omics profiling. Tomoki Oyama, et al. Biotechnol Biofuels Bioprod. 2022;15:95. PMC9482161, F3

Intracellular metabolites analyzed in this study. Solid and dotted lines represent single and multiple enzymatic steps, respectively. S7P, sedoheptulose 7-phosphate; R5P, ribose 5-phosphate; 3-PGA, 3-phosphoglycerate; E4P, erythrose 4-phosphate; F6P, fructose 6‐phosphate; G6P, glucose 6‐phosphate; ADP-glu, ADP-glucose; DXP, 1-deoxy-d-xylulose 5-phosphate; MEcPP, 2-C-methyl-d-erythritol-2,4-cyclopyrophosphate; PEP, phosphoenolpyruvate; Pyr, pyruvate; AcCoA, acetyl-CoA. G3P, glycerol 3-phosphate; Cit, citrate; 2-OG, 2-oxoglutarate; Suc, succinate; Fum, fumarate; Mal, malate; Gln, glutamine; Glu, glutamate; MEP pathway, 2-C-methylerythritol 4-phosphate pathway; TCA cycle, tricarboxylic acid cycle
